Text mining of the figure suggests these Homo sapiens genes: LDLR, ABCG8, ABCG5
Text mining of the figure suggests these Mus musculus genes: Ldlr, Abcg8, Abcg5

Caption: Schematic diagram of the Ox-LDL uptake and lipid metabolism pathways of the hepatocytes. AAV8-TBG-LOX-1 induces hepatocyte-specific expression of LOX-1, and hepatocytes endocytose LDL and Ox-LDL via LDLR and LOX-1; LDL and Ox-LDL are then degraded into amino acids and free cholesterol by lysosomes. Free cholesterol can induce an increase in biliary cholesterol excretion in hepatocytes; furthermore, it can reduce cholesterol synthesis through feedback inhibition of hydroxymethylglutaryl coenzyme A (HMG-CoA) reductase. Hepatocytes can maintain stable lipid metabolism through other cholesterol metabolism pathways, such as the reverse cholesterol transport pathway. Note: The entire square region is a hepatocyte, and the nucleus (green sphere) is the centre of metabolic regulation. The nuclear transcription factor LXR/RXR located in the nucleus regulates the expression of the cholesterol transporters ABCG5 and ABCG8, which secrete cholesterol into the lumen of the small intestine (the lower right area in the figure) as bile acids. SREBP-2 (RNA helix-like icon in the upper right of the figure) transcribed into the cytoplasm through the nucleus regulates the dynamic equilibrium between LDLR and PCSK9. LDLR (green arc-shaped transmembrane receptor in the figure), located on the cell membrane surface, is responsible for the uptake and metabolism of circulating LDL (near the cell membrane and cytoplasmic molecules and organelles in the upper left of the figure), and the ability of LDLR to recycle to the cell membrane after binding LDL and internalizing into hepatocytes is closely related to the regulation of PCSK9 (the red icon in the upper right of the figure). HDL-C is taken up through SR-BI (light green receptor with corresponding green spherical HDL icon in the lower right of the figure) on the surface of hepatocytes. In the endoplasmic reticulum (green reticular membrane icon in the cytoplasm in the middle-upper portion of the figure), HMG-CoA reductase synthesizes cholesterol, of which some is packaged into VLDL and secreted into the blood and some is stored after ACAT esterification
Paper: The LOX-1 receptor ectopically expressed in the liver alleviates atherosclerosis by clearing Ox-LDL from the circulation. Zhiwen Wang, et al. Mol Med. 2022;28:26. PMC8889706, F8
Pathway figure: LOX-1 receptor ectopically expressed in the liver alleviates atherosclerosis by clearing Ox-LDL from the circulation
